Model depicting RTK signaling by EGF to acetylation of ADA3 to regulate cell cycle progression
Epidermal Growth Factor Receptor activation promotes ADA3 acetylation through the AKT-p300 pathway. Shashank Srivastava, et al. Cell Cycle. 2017;16(16):1515-1525. PMC5584872, F6

Model depicting RTK signaling by EGF to acetylation of ADA3 to regulate cell cycle progression. Activation of RTK signaling by EGF leads to phosphorylation of AKT, which then phosphorylates p300 to acetylate ADA3, leading to stabilization of ADA3 by preventing its ubiquitination, and thereby promoting cell cycle progression. Treatment of cells by RTK inhibitors such as lapatinib inhibits phospho-AKT and consequently p300 phosphorylation, which in turn prevents ADA3 acetylation leading to its poly-ubiquitination (Ubn) and destabilization and causes cell cycle block.
